(5S,6S)-epoxy-(18R)-hydroxy-(7E,9E,11Z,14Z,16E)-eicosapentaenoate + H2O = resolvin E1
Rhea reaction RHEA:50272

Participants:
- (5S,6S)-epoxy-(18R)-hydroxy-(7E,9E,11Z,14Z,16E)-eicosapentaenoate [5(S),6(S)-epoxy-18(R)-hydroxy-(7E,9E,11Z,14Z,16E)-icosapentaenoate]: CHEBI:132219; formula C20H27O4, charge -1; SMILES CC[C@@H](O)/C=C/C=C\C/C=C\C=C\C=C\[C@@H]1O[C@H]1CCCC(=O)[O-]
- H2O [water]: CHEBI:15377; formula H2O, charge 0; SMILES O
- resolvin E1 [resolvin E1(1−)]: CHEBI:91000; formula C20H29O5, charge -1; SMILES CC[C@@H](O)/C=C/C=C\C[C@@H](O)/C=C/C=C/C=C\[C@@H](O)CCCC(=O)[O-]
Reaction SMILES (left to right): CC[C@@H](O)/C=C/C=C\C/C=C\C=C\C=C\[C@@H]1O[C@H]1CCCC(=O)[O-].[H]O[H]>>CC[C@@H](O)/C=C/C=C\C[C@@H](O)/C=C/C=C/C=C\[C@@H](O)CCCC(=O)[O-]
Status: approved, chemically balanced.

Enzymes curated in Swiss-Prot (5 proteins, 5 organisms):
- Homo sapiens (Human): LTA4H, Leukotriene A-4 hydrolase (P09960; physiological direction left-to-right; experimental; PMID:21206090)
- Bos taurus (Bovine): LTA4H, Leukotriene A-4 hydrolase (Q3SZH7; physiological direction left-to-right; by similarity)
- Cavia porcellus (Guinea pig): LTA4H, Leukotriene A-4 hydrolase (P19602; physiological direction left-to-right; by similarity)
- Mus musculus (Mouse): Lta4h, Leukotriene A-4 hydrolase (P24527; physiological direction left-to-right; by similarity)
- Rattus norvegicus (Rat): Lta4h, Leukotriene A-4 hydrolase (P30349; physiological direction left-to-right; by similarity)

Literature: PMID:21206090, PMID:17114001
